CTCF (CCCTC-binding factor (zinc finger protein))
Signalling relations curated in SPIKE. Organism: Homo sapiens.

Upstream: CBX4 activates (+) CTCF by sumoylation [MacPherson 2009, PMID 19029252]
Interacts with: RAD21 (IP) [PMID 18219272]; SMC1A (IP) [PMID 18219272]; CHD8 (Y2H) [PMID 17145710]; HSPB9 (Y2H) [PMID 17145710]